Receptor: NLGN2
Organism: Homo sapiens
Protein name: Neuroligin-2

Ligands in cell-cell communication lists:
- NRXN1 (Neurexin-1): listed by Baccin 2019 (via LIANA), CellChatDB (via LIANA), CellChatDB v2, ConnectomeDB2025, LIANA consensus, NeuronChatDB, NicheNet v2, OmniPath ligrecextra; NRXN signalling; cell-cell contact; KEGG: hsa04514; Synaptic adhesion molecule; inferred from the human pair; PMID 17042500, 8576240, 22626543, 22626542
- NRXN2 (Neurexin-2): listed by Baccin 2019 (via LIANA), CellChatDB (via LIANA), CellChatDB v2, ConnectomeDB2025, LIANA consensus, NeuronChatDB, NicheNet v2, OmniPath ligrecextra; NRXN signalling; cell-cell contact; KEGG: hsa04514; Synaptic adhesion molecule; inferred from the human pair; PMID 21424692, 22626544, 22626545
- NRXN3 (Neurexin-3): listed by Baccin 2019 (via LIANA), CellChatDB (via LIANA), CellChatDB v2, LIANA consensus, NeuronChatDB, NicheNet v2, OmniPath ligrecextra; most lists have ligand and receptor the other way round; NRXN signalling; cell-cell contact; KEGG: hsa04514; Synaptic adhesion molecule; PMID 22626547, 22626546
- A0A0A0MR89: listed by OmniPath ligrecextra
- PTPRT (Receptor-type tyrosine-protein phosphatase T): listed by NicheNet v1; predicted